CDP-ribitol:4-O-[1-D-ribitylphospho-(2R)-1-glycerophospho]-N-acetyl-beta-D-mannosaminyl-(1->4)-N-acetyl-alpha-D-glucosaminyl-diphospho-ditrans,octacis-undecaprenol ribitolphosphotransferase
KEGG reaction R11614

Equation:
n CDP-ribitol + 4-O-[1-D-Ribitylphospho-(2R)-1-glycerophospho]-N-acetyl-beta-D-mannosaminyl-(1->4)-N-acetyl-alpha-D-glucosaminyl-diphospho-ditrans,octacis-undecaprenol <=> n CMP + 4-O-[(1-D-Ribitylphospho)n-(1-D-ribitylphospho)-(2R)-1-glycerophospho]-N-acetyl-beta-D-mannosaminyl-(1->4)-N-acetyl-alpha-D-glucosaminyl-diphospho-ditrans,octacis-undecaprenol

Compounds:
CMP (C00055, C9H14N3O8P)
CDP-ribitol (C00789, C14H25N3O15P2)
4-O-[1-D-Ribitylphospho-(2R)-1-glycerophospho]-N-acetyl-beta-D-mannosaminyl-(1->4)-N-acetyl-alpha-D-glucosaminyl-diphospho-ditrans,octacis-undecaprenol (C21503, C79H136N2O29P4)
4-O-[(1-D-Ribitylphospho)n-(1-D-ribitylphospho)-(2R)-1-glycerophospho]-N-acetyl-beta-D-mannosaminyl-(1->4)-N-acetyl-alpha-D-glucosaminyl-diphospho-ditrans,octacis-undecaprenol (C21504, C79H136N2O29P4(C5H11O7P)n)

Enzymes:
teichoic acid ribitol-phosphate polymerase (EC 2.7.8.47)

Orthologs:
CDP-ribitol ribitolphosphotransferase / teichoic acid ribitol-phosphate polymerase (tarL, K18704)

Comment:
Same as: R12865

Cross-references:
RHEA: 44671
